# Isopropylantipyrine, allyl isopropyl acetyl urea, phenacetin and anhydrous caffeine
KEGG drug D04019
Also called: Sedes G (TN)

Properties
  Component: Isopropylantipyrine, Allyl isopropyl acetyl urea, Phenacetin, Anhydrous caffeine

Efficacy
  Analgesic

Classification
  Anatomical Therapeutic Chemical (ATC) classification > N NERVOUS SYSTEM > N02 ANALGESICS > N02B OTHER ANALGESICS AND ANTIPYRETICS > N02BB Pyrazolones > N02BB54 Propyphenazone, combinations excl. psycholeptics
  Anatomical Therapeutic Chemical (ATC) classification > N NERVOUS SYSTEM > N02 ANALGESICS > N02B OTHER ANALGESICS AND ANTIPYRETICS > N02BE Anilides > N02BE53 Phenacetin, combinations excl. psycholeptics

Comment
  ATC code: N02BB54 N02BE53

Cross-references
  PubChem: 17398005
